Organism: Homo sapiens
Source: DisGeNet, disease

Members (6):
- AKR1B1, ALDH2, HIF1A, HP, PON1, VEGFA

Category: Complications of Diabetes Mellitus